Pathway figure: Coexistence of Two Forms of LTP in ACC Provides a Synaptic Mechanism for the Interactions between Anxiety and Chronic Pain
Paper: Coexistence of Two Forms of LTP in ACC Provides a Synaptic Mechanism for the Interactions between Anxiety and Chronic Pain. Kohei Koga, et al. Neuron. ;85(2):377-389. PMC4364605, Figure 8

Caption: (A) Basal transmission: the synaptic response, evoked by low-frequency stimulation, is due to glutamate activating AMPARs in the ACC.(B) Chronic pain: peripheral nerve injury enhances excitatory synaptic transmission through postsynaptic LTP. The activation of NMDARs leads to an increase in postsynaptic Ca2+ influx. The Ca2+ binds to calmodulin (CaM) and leads to activation of Ca2+-stimulated signaling pathways via AC1. The pathway leads to the enhancement of postsynaptic AMPARs containing the GluA1 subunit and produces post-LTP.(C) Anxiety: normal anxiety enhances the release of glutamate, which feeds back onto presynaptic GluK1 containing KARs. The presynaptic Ca2+ influx via GluK1 KARs leads to activation of the AC1-PKA pathway, which then results in modulation of HCN channels resulting in a long-lasting increase in glutamate release (pre-LTP).(D) Chronic pain and anxiety: nerve injuries and the associated anxiety activate both pre-LTP and postsynaptic LTP of excitatory transmission in the ACC. The synergistic interaction between pre-LTP and post-LTP underlies the heightened behavioral response.
